Pathway: D-glucarate degradation
Organism: Pseudomonas syringae pv. syringae (strain B728a)

Class: Carbohydrate acid metabolism

Sub-pathway: 2,5-dioxopentanoate from D-glucarate
Step 2 of 2: Probable 5-dehydro-4-deoxyglucarate dehydratase, gene Psyr_4227, UniProt Q4ZNL5, EC 4.2.1.41
  5-dehydro-4-deoxy-D-glucarate + H(+) = 2,5-dioxopentanoate + CO2 + H2O [RHEA:24608]
  Evidence for the pathway: by sequence model
